Organism: Rattus norvegicus
Source: CORUM 5.0

Subunits:
1. Dpp10
2. Kcnd3

Complex: Kv4.3-Dpp10 channel complex